a 3-dehydro-D-glucoside (cpd38607) in ModelSEED biochemistry

formula C6H9O6R, charge 0; SMILES *OC1O[C@H](CO)C(=O)C(O)[C@H]1O

Synonyms: 3-dehydro-D-allopyranoside; 3-dehydro-D-allopyranosides; 3-dehydro-D-allosides; 3-dehydro-D-glucosides; D-ribo-hexopyranosid-3-ulose; D-ribo-hexopyranosid-3-uloses; a 3-dehydro-D-allopyranoside; a 3-dehydro-D-alloside

MetaCyc 3-Dehydro-D-Glucosides; ChEBI 145017

Formed in:
- NAD + D-Glucoside <=> NADH + H+ + a 3-dehydro-D-glucoside (rxn55115)
- a 3-dehydro-D-guloside <=> a 3-dehydro-D-glucoside (rxn55116)